Pathway figure: Finding a Panacea Among Combination Cancer Therapies
Paper: Finding a Panacea Among Combination Cancer Therapies. Ryuji Yamaguchi, et al. Cancer Res. ;72(1):18-23. PMC3282559, F2

Caption: a, Most normal healthy cells outside the brain are not affected by 2DG-ABT combination. b, Brain cells have higher glucose-uptake. However, ABT-263 is prevented from entering the brain by the blood-brain barrier. c, In cancer cells, deoxyglucose (2DG) is carried across the plasma membrane by the active glucose transporter (Glu Transp). It activates multiple signal transduction cascades, possibly phosphorylating Mcl-1/Bak, resulting in the dissociation of the Bak-Mcl-1 complex. ABT-263/737 (ABT) is membrane permeable, crosses the plasma membrane and binds to Bcl-xL, causing dissociation of the Bak-Bcl-xL complex, freeing Bak. Bak oligomerizes, creating pores on the mitochondrial outer membrane through which cytochrome c is released, crossing the point of no return. Cytochrome c triggers assembly of death-executioner apoptosomes, causing cell death. The model is a simplified version of the one found in (). Note that deoxyglucose also triggers a PI3K-mTOR-AKT pro-survival pathway by activating IGFR.
